Reaction class: C2b-C4a:R+*-*+O4a:C2b-C2b
KEGG reaction class RC01826 (atom-type changes at the reaction centre, the different atoms and the matched atoms)

## Substrate-product pairs
  Retinal / Metarhodopsin
  Retinal / Iodopsin
  11-cis-Retinal / Iodopsin

## Reactions
  Retinal <=> Metarhodopsin (R02127)
  Retinal <=> Iodopsin + hn (R02128)
  11-cis-Retinal <=> Iodopsin (R03836)

## Pathways
  Retinol metabolism (rn00830)
